HOCl Generation in the Phagolysosome
Advances in endogenous hypochlorous acid-mediated regulation of tumor cell fates. Weikang Zhao, et al. Front Cell Dev Biol. 2026 May 28;14(NA). PMC13254268, F1

HOCl Generation in the Phagolysosome. HOCl is generated in phagolysosomes when MPO catalyzes the reaction of Cl− and H2O2, which is produced by the NOX2/NADPH pathway during the neutrophil respiratory burst upon pathogen invasion
